# Avermectin B1b aglycone
KEGG compound C11963

[Properties]
* Formula: C33H46O8
* Exact mass: 570.3193
* Mol weight: 570.71

[Reactions]
* 5-Oxoavermectin ''1b'' aglycone + NADPH + H+ <=> Avermectin B1b aglycone + NADP+ (R06475)
* Avermectin B1b aglycone + S-Adenosyl-L-methionine <=> Avermectin A1b aglycone + S-Adenosyl-L-homocysteine (R06479, EC 2.1.1.-)
* Avermectin B1b aglycone + dTDP-L-oleandrose <=> Avermectin B1b monosaccharide + dTDP (R06496, EC 2.4.1.-)

[Pathways]
* Biosynthesis of 12-, 14- and 16-membered macrolides (map00522)
* Metabolic pathways (map01100)
* Biosynthesis of secondary metabolites (map01110)

[Modules]
* Avermectin biosynthesis, 2-methylbutanoyl-CoA/isobutyryl-CoA => 6,8a-Seco-6,8a-deoxy-5-oxoavermectin 1a/1b aglycone => avermectin A1a/B1a/A1b/B1b (M00777)

[Classification]
* Lipids > PK  Polyketides > PK04 Macrolides and lactone polyketides

[Cross-references]
* PubChem: 14124
* NIKKAJI: J2.778.604I
